Organism: Mus musculus

Receptors in cell-cell communication lists:
1. Vdr (Vitamin D3 receptor): listed by CellChatDB v2; Calcitriol signalling; non-protein signaling

Ligand: Calcitriol (made or released through Cyp27b1)